An enzyme

## Reaction
  2 S-adenosyl-L-methionine + tricetin = 2 S-adenosyl-L-homocysteine + 3',5'-O-dimethyltricetin (overall reaction)
  (1a) S-adenosyl-L-methionine + tricetin = S-adenosyl-L-homocysteine + 3'-O-methyltricetin
  (1b) S-adenosyl-L-methionine + 3'-O-methyltricetin = S-adenosyl-L-homocysteine + 3',5'-O-dimethyltricetin

## Reactions in KEGG
  S-Adenosyl-L-methionine + Tricetin <=> S-Adenosyl-L-homocysteine + 3'-O-Methyltricetin (R09612)
  S-Adenosyl-L-methionine + 3'-O-Methyltricetin <=> S-Adenosyl-L-homocysteine + Tricin (R09613)
  2 S-Adenosyl-L-methionine + Tricetin <=> 2 S-Adenosyl-L-homocysteine + Tricin (R09611)

## Substrates
  S-adenosyl-L-methionine; tricetin; 3'-O-methyltricetin

## Products
  S-adenosyl-L-homocysteine; 3',5'-O-dimethyltricetin; 3'-O-methyltricetin

This enzyme is tricin synthase.
EC 2.1.1.175
Class: Transferases > Transferring one-carbon groups > Methyltransferases
Systematic name: S-adenosyl-L-methionine:tricetin 3',5'-O-dimethyltransferase
Also called: ROMT-17; ROMT-15; HvOMT1; ZmOMT1

## Comment
  The enzymes from Oryza sativa (ROMT-15 and ROMT-17) catalyses the stepwise methylation of tricetin to its 3'-mono- and 3',5'-dimethyl ethers. In contrast with the wheat enzyme (EC 2.1.1.169, tricetin 3',4',5'-O-trimethyltransferase), tricetin dimethyl ether is not converted to its 3',4',5'-trimethylated ether derivative [1]. The enzymes from Hordeum vulgare (HvOMT1) and from Zea mays (ZmOMT1) form the 3',5'-dimethyl derivative as the major product [2].

## Orthologs
  tricin synthase (ROMT, K18883)

## History
  EC 2.1.1.175 created 2010

## References
  Lee YJ et al. Cation dependent O-methyltransferases from rice. Planta 227:641-7 (2008) PMID:17943312
  Zhou J-M et al. Characterization of two O-methyltransferase-like genes in barley and maize. Pharm Biol 46:26-34 (2008)
